KANSL3 (KIAA1310)
Signalling relations curated in SPIKE. Organism: Homo sapiens.

- Interacts with: RPS27A (Y2H) [PMID 16169070]